A human signalling or metabolic network element (an asterisk marks a variant)

Definition
(E7+HDAC+CHD4) -| IRF1

Steps
(1) (E7+HDAC+CHD4) (Alphapapillomavirus protein E7+(HDAC1, HDAC2)+CHD4) inhibits IRF1.

Perturbants
* K21809 (E7)  E7; HPV protein E7

Genes
* HDAC1; histone deacetylase 1 (GeneID 3065)
* HDAC2; histone deacetylase 2 (GeneID 3066)
* CHD4; chromodomain helicase DNA binding protein 4 (GeneID 1108)
* IRF1; interferon regulatory factor 1 (GeneID 3659)

Name of this network: HPV E7 to TNF-IRF1 signaling pathway
KEGG network element N00375, Homo sapiens
Type: Pathogen

Network maps
* TNF signaling (nt06516)
* Human papillomavirus (HPV) (nt06166)

Pathways
* Human papillomavirus infection (hsa05165)

Diseases
* Cervical cancer (H00030)

References
* Park JS et al. Inactivation of interferon regulatory factor-1 tumor suppressor protein by HPV E7 oncoprotein. Implication for the E7-mediated immune evasion mechanism in cervical carcinogenesis. J Biol Chem 275:6764-9 (2000) PMID:10702232
* Koromilas AE et al. Control of interferon signaling in human papillomavirus infection. Cytokine Growth Factor Rev 12:157-70 (2001) PMID:11325599
* Yim EK and Park JS. The role of HPV E6 and E7 oncoproteins in HPV-associated cervical carcinogenesis. Cancer Res Treat 37:319-24 (2005) PMID:19956366
